Relations of Homo sapiens PDE1B in KEGG, through Pathway Commons
The pairs below are inferred automatically from reactions and complexes. Any citations are for those, not for the pair itself.

PDE1B catalyses a step that precedes the step catalysed by ACSL4 [PMID 8884271, 9210593, 9419816, 10725373, 10872825, 10906126 and 14 more]; ACSM5; ACSS2; ADPGK; ASNS; ASS1; CARNS1; FBP1; HLCS; LIPT1; NADSYN1; PPCS; SEPHS1; SLC27A5.